Pathway figure: Ferroptosis by PI3K/Akt signaling pathway: a promising therapeutic axis in cancer
Paper: Regulation of ferroptosis by PI3K/Akt signaling pathway: a promising therapeutic axis in cancer. Hua Su, et al. Front Cell Dev Biol. 2024;12(NA). PMC10982379, F5
Text mining of the figure suggests these Homo sapiens genes: TF, SIRT3, ACSL4, STEAP3, LPCAT3

Caption: PI3K/Akt pathway-mediated lipid and iron metabolism regulation in ferroptosis
